Relations of Homo sapiens SLC36A3 in Comparative Toxicogenomics Database, through Pathway Commons
Pathway Commons computed the links between genes from records about chemicals. Many just mean that two genes share a chemical or a treatment in the cited papers.

SLC36A3 is affected by CGP 52608 [PMID 28238834]; benzo[a]pyrene [PMID 27901495]; bisphenol A [PMID 25181051, 31601247, 31715268]; valproic acid [PMID 29154799].
SLC36A3 is in a complex with RORA.